an 8-methyl-3-oxononanoyl-[acp] (cpd48548) in ModelSEED biochemistry

formula C24H42N3O10PR2S, charge 0; SMILES *[NH2+][C@@H](COP(=O)([O-])OCC(C)(C)[C@@H](O)C(=O)NCCC(=O)NCCSC(=O)CC(=O)CCCCC(C)C)C(*)=O

MetaCyc 8-Methyl-3-Oxononanoyl-ACPs

Formed in:
- Malonyl-acyl-carrierprotein- + a 6-methylheptanoyl-[acp] <=> CO2 + ACP + an 8-methyl-3-oxononanoyl-[acp] (rxn57735)
- NADP + a (3R)-3-hydroxy-8-methylnonanoyl-[acp] <=> NADPH + H+ + an 8-methyl-3-oxononanoyl-[acp] (rxn58013)